Ortholog: melanization protease 1
KEGG ortholog K29108
Symbol: MP1
EC: 3.4.21.-

[Genes in model organisms]
  Drosophila melanogaster (fruit fly): MP1
